A biochemical reaction

[Equation]
ATP + Citrate + CoA <=> ADP + Orthophosphate + (3S)-Citryl-CoA

[Compounds]
* ATP (C00002, C10H16N5O13P3)
* ADP (C00008, C10H15N5O10P2)
* Orthophosphate (C00009, H3PO4)
* CoA (C00010, C21H36N7O16P3S)
* Citrate (C00158, C6H8O7)
* (3S)-Citryl-CoA (C00566, C27H42N7O22P3S)

[Substrate-product pairs]
* ATP / ADP (RC00002)
* CoA / (3S)-Citryl-CoA (RC00004)
* Citrate / (3S)-Citryl-CoA (RC00014)

[Pathways]
* Other carbon fixation pathways (map00720)
* Metabolic pathways (map01100)
* Microbial metabolism in diverse environments (map01120)
* Carbon metabolism (map01200)

This reaction is citrate:CoA ligase (ADP-forming).
KEGG reaction R01322

[Enzymes]
* citrate---CoA ligase (EC 6.2.1.18)

[Orthologs]
* citryl-CoA synthetase large subunit (ccsA, K15232)
* citryl-CoA synthetase small subunit (ccsB, K15233)

[Comment]
* a part of multi-step reaction (see R00352, R01322+R00354)

[Cross-references]
* RHEA: 21475
